Kinetic measurements of one enzymatic reaction
Escherichia coli: histidinol-phosphatase (EC 3.1.3.15), hisB (Q9S5G5). Source: Structural snapshots of Escherichia coli histidinol phosphate phosphatase along the reaction pathway (PMID 16966333).
  forward direction; cofactor Co2+
  forward direction; cofactor Mg2+
  forward direction; cofactor Zn2+
  forward direction; cofactor Mn2+
  values for mutant N-terminal domain (residues 3-166) fused to MGSS(H)6GS, 22.0 °C: Km(L-Histidinol phosphate) 5.4e-05 M, Km(L-Histidinol phosphate) 4.1e-05 M, Km(L-Histidinol phosphate) 5.2e-05 M, kcat(L-Histidinol phosphate) 2050 s^-1, kcat(L-Histidinol phosphate) 2140 s^-1, kcat(L-Histidinol phosphate) 1410 s^-1, kcat(L-Histidinol phosphate) 960 s^-1, kcat/Km(L-Histidinol phosphate) 3.81e+08 M^-1 s^-1, kcat/Km(L-Histidinol phosphate) 3.96e+08 M^-1 s^-1, kcat/Km(L-Histidinol phosphate) 2.61e+08 M^-1 s^-1, kcat/Km(L-Histidinol phosphate) 1.78e+08 M^-1 s^-1

Reaction: H2O + L-Histidinol phosphate <-> Phosphate + L-Histidinol (SABIO-RK)